MntR regulon
Roseovarius sp. 217, RegPrecise 3

Biological process: Manganese homeostasis
Effector: Manganese ion, (Mn2+)
Regulator family: DtxR
Regulator locus tag: ROS217_03050
Regulog: MntR - Rhodobacterales
Regulator type: Transcription factor
Regulation mode: repressor
Size: 1 genes in 1 operons
Method: comparative genomics reconstruction; positions are relative to the first gene's start codon

Regulated operons:
Operon mntR
  Site: AAAGTTAGACATGGCTAATTTA at -77 (score 6.3)
  mntR (ROS217_03050): Manganese homeostasis transcriptional regulator MntR, DtxR family
